Type: protein
Organism: Homo sapiens

Curated causal relations that act on it:
- Ub:E2 (complex: E2 conjugating enzyme, Ubiquitin) up-regulates the activity of [this protein] by ubiquitination.
  Evidence (PMID 34199813; Homo sapiens): The ubiquitination process is mediated sequentially by three classes of enzymes consisting of a Ub-activating enzyme E1, a Ub-conjugating enzyme E2, and a Ub ligase E3. Ub is first activated by E1 in an adenosine 5′-triphosphate (ATP)-dependent manner t

Regulated entity: ZNF341
Identifier: Q9BYN7
Protein name: Zinc finger protein 341